SynGO synapse annotation of cindr
Organism: Drosophila melanogaster
Type: Gene Ontology causal activity model
Rationale: "Cindr is mainly expressed at the presynapse" In this study, they analyze the subcellular localization of Cindr transfecting the variant CindrGFP and enhancing the signal by staining with anti-GFP. In Fig 1B, they demonstrate that Cindr appears enriched within the neuropil, colocalizating with the presynaptic marker Bruchpilot (nc82). This assay was carried out in adult brain, although the expression/localization of Cindr was observed also in larval state. In Fig 1C, the authors show that Cindr is enriched within the synaptic terminal boutons at neuromuscular junctions, colocalizating with presynaptic markers but not with postsynaptic ones. For this assay, they used the larval peripheral nervous system. In Fig 1D, Cindr presents a similar localization to other binding partners at the neuromuscular junction, like Synapsin or Synaptotagmin. In Fig S1G, the use of anti-GFP antibody drives to clear staining of the variant Cindr-GFP, being demonstrated a notable localization of this protein at the presynapse of the neuromuscular junction at larval state. 18/01/2021 Dnyanada: The paper shows colocalisation of cindr-GFP with presynaptic markers synapsin, synaptotagmin and not with postsynaptic marker DLG. Lack of data on membrane topology forms the basis for selecting the term "presynapse".. Experimental description: Mixed sexes of flies (approximately 50% male and 50% female) were used for all experiments, where possible. Flies were raised on molasses-based food at 25°C with constant darkness unless otherwise noted. cindrCA06686 from (Buszczak et al., 2007), referred to hereafter as cindrGFP

Annotated activities:
1. activity of cindr [confocal microscopy, immunodetection assay: PMID 31412248]
   occurs in: presynapse (part of neuromuscular junction) [PMID 31412248]

Gene products: cindr